Left side:
- 4beta-formylmethyl-4alpha-methyl-5alpha-cholesta-8,24-dien-3beta-ol [4β-formyl-4α-methyl-5α-cholesta-8,24-dien-3β-ol]: CHEBI:143573; formula C29H46O2, charge 0; SMILES CC(C)=CCC[C@@H](C)[C@H]1CC[C@H]2C3=C(CC[C@]12C)[C@@]1(C)CC[C@H](O)[C@](C)(C=O)[C@@H]1CC3
- NADH [NADH(2−)]: CHEBI:57945; formula C21H27N7O14P2, charge -2; SMILES NC(=O)C1=CN([C@@H]2O[C@H](COP(=O)([O-])OP(=O)([O-])OC[C@H]3O[C@@H](n4cnc5c(N)ncnc54)[C@H](O)[C@@H]3O)[C@@H](O)[C@H]2O)C=CC1
- O2 [dioxygen]: CHEBI:15379; formula O2, charge 0; SMILES O=O
Right side:
- 4beta-carboxy-4alpha-methyl-5alpha-cholesta-8,24-dien-3beta-ol [3β-hydroxy-4α-methyl-5α-cholesta-8,24-diene-4β-carboxylate]: CHEBI:143574; formula C29H45O3, charge -1; SMILES CC(C)=CCC[C@@H](C)[C@H]1CC[C@H]2C3=C(CC[C@]12C)[C@@]1(C)CC[C@H](O)[C@](C)(C(=O)[O-])[C@@H]1CC3
- NAD(+) [NAD(1−)]: CHEBI:57540; formula C21H26N7O14P2, charge -1; SMILES NC(=O)c1ccc[n+]([C@@H]2O[C@H](COP(=O)([O-])OP(=O)([O-])OC[C@H]3O[C@@H](n4cnc5c(N)ncnc54)[C@H](O)[C@@H]3O)[C@@H](O)[C@H]2O)c1
- H2O [water]: CHEBI:15377; formula H2O, charge 0; SMILES O
Reaction SMILES (left to right): [H][C@@]12CCC3=C(CC[C@@]4(C)[C@@]3([H])CC[C@]4([H])[C@H](C)CCC=C(C)C)[C@@]1(C)CC[C@H](O)[C@]2(C)C=O.NC(=O)C1=CN([C@@H]2O[C@H](COP(=O)([O-])OP(=O)([O-])OC[C@H]3O[C@@H](N4C=NC5=C4N=CN=C5N)[C@H](O)[C@@H]3O)[C@@H](O)[C@H]2O)C=CC1.O=O>>[H][C@@]12CCC3=C(CC[C@@]4(C)[C@@]3([H])CC[C@]4([H])[C@H](C)CCC=C(C)C)[C@@]1(C)CC[C@H](O)[C@]2(C)C(=O)[O-].NC(=O)C1=CC=C[N+]([C@@H]2O[C@H](COP(=O)([O-])OP(=O)([O-])OC[C@H]3O[C@@H](N4C=NC5=C4N=CN=C5N)[C@H](O)[C@@H]3O)[C@@H](O)[C@H]2O)=C1.[H]O[H]
Status: approved, chemically balanced.

Enzymes curated in Swiss-Prot (1 proteins, 1 organisms):
- Methylococcus capsulatus (strain ATCC 33009 / NCIMB 11132 / Bath): sdmA, 4beta-methylsterol monooxygenase (Q60A55; experimental; PMID:29784781)

Literature: PMID:29784781

These participants make up RHEA:60080: 4beta-formylmethyl-4alpha-methyl-5alpha-cholesta-8,24-dien-3beta-ol + NADH + O2 = 4beta-carboxy-4alpha-methyl-5alpha-cholesta-8,24-dien-3beta-ol + NAD(+) + H2O
Cross-references: MetaCyc RXN-20114
Comment: RHEA:60080 part of RHEA:60068.
Specific form of: a 3beta-hydroxy-4beta-formyl-4alpha-methylsteroid + NADH + O2 = a 3beta-hydroxy-4alpha-methylsteroid-4beta-carboxylate + NAD(+) + H2O (RHEA:60064)
